Reaction: Phosphatidylinositol(18:2(9Z,12Z)/16:0) (MNXM1093617) + phosphate (MNXM9) = 1-Phosphatidyl-1D-myo-inositol 3-phosphate(18:2(9Z,12Z)/16:0) (MNXM1093637) + H2O (WATER)
Not balanced or not checked.
Compounds:
- Phosphatidylinositol(18:2(9Z,12Z)/16:0) (MNXM1093617; biggM:pail182n6160)
- phosphate (MNXM9; chebi:43474), HO4P, charge -2, SMILES [H]OP(=O)([O-])[O-]
- 1-Phosphatidyl-1D-myo-inositol 3-phosphate(18:2(9Z,12Z)/16:0) (MNXM1093637; biggM:pail3p182n6160)
- H2O (WATER; mnx:WATER), H2O, charge 0, SMILES [H]O[H]

The same reaction in each source database:
- BiGG: Phosphate + Phosphatidylinositol(18:2(9Z,12Z)/16:0) = H2O H2O + 1-Phosphatidyl-1D-myo-inositol 3-phosphate(18:2(9Z,12Z)/16:0)

Names: Phosphatidylinositol 3-phosphatase (18:2(9Z,12Z)/16:0)

Source identifiers: BiGG PIP3P_LNA_PALM_c
MetaNetX MNXR160780
